PKM (pyruvate kinase M1/2)
Homo sapiens, OmniPath curated transcription factor targets

Targets, with the resources that list them (1):
- SETD2 (SET domain containing 2, histone lysine methyltransferase): KEGG
